SPA17 (sperm autoantigenic protein 17)
Signalling relations curated in SPIKE. Organism: Homo sapiens.

Interacts with: ROPN1 (Y2H) [PMID 17551920]